Pathway figure: Serum lipid alterations identified in chronic hepatitis B, hepatitis B virus-associated cirrhosis and carcinoma patients
Paper: Serum lipid alterations identified in chronic hepatitis B, hepatitis B virus-associated cirrhosis and carcinoma patients. Tao Wu, et al. Sci Rep. 2017;7:42710. PMC5309878, Figure 3
Text mining of the figure suggests these Homo sapiens genes: IL1B, LCAT, PC, LPCAT4, LPCAT1, LPCAT2, LPCAT3, PEMT, LPA

Caption: Blue type = enzyme. (a) The 3 dominant pathways leading to the production of PC. LysoPCs can be used to make PC or LPA. The effect of decreased lysoPC and production of LPA are typed in red. (b) The carnitine shuttle is used to transport long chain FAs into the mitochondria to undergo β-oxidation which ultimately leads to the final oxidation product (in red), acetyl-CoA. (c) Pathway for the metabolism of SMs (and vice versa) to S1P, an important regulator in the liver for fibrosis. CK, choline kinase; CT, Cytidine; CDP-choline, cytidine-5′-diphosphocholine; CPT, CDP-choline:1,2-diacylglycerol cholinephosphotransferase; PEMT, phosphatidylethanolamine N-methyltransferase; PLA2, phospholipase-α2; LCAT, lecithin-cholesterol acyltransferase; LPCAT, lysophosphatidylcholine acyltransferase; LPA, lysophosphatidic acid; PC, phospatidylcholine; PE, phosphotidylethanolamine; LysoPC, lysophosphatidylcholine; TNF-α, tumor necrosis factor-α; IL-1β, interleukin-1β; SCD1, stearoyl-CoA desaturase 1; CPT1,2, carnitine palmitoyltransferase 1,2; CACT, carnitine-acylcarnitine translocase; LCAcylCoA dehydrogenase, long chain acyl-CoA dehydrogenase; NSMase, neutral sphingomyelinase; ASMase, acidic sphingomyelinase; SM synthase, sphingomyelin synthase; S1P, sphingosine-1-phosphate.
